# RPS6
Organism: Homo sapiens
Identifier: P62753
Protein name: Small ribosomal subunit protein eS6

Regulation collected from pathway and interaction resources:
1. RPS6KB1 (Ribosomal protein S6 kinase beta-1) activates RPS6 [ACSN, BEL-Large-Corpus, BioGRID, Cui2007, HINT, HPRD, KEGG, NetworKIN, PhosphoPoint, PhosphoSite, REACH, Reactome, SIGNOR, SPIKE, Sparser, Wang, iPTMnet, phosphoELM; PMID 11108711, 12713446, 15905173, 16286006, 17052453, 17053147, 18423201, 19339977, 19720745, 20647036, 20832730, 21233202, 12668683, 12867426, 17693255, 21460630, 11438723, 16810323, 15358595, 15471950, 16083285, 17081983, 17570479, 1985906, 86287375, 92042229, 12586835, 14993219, 17121928, 17726024, 19203585, 20039704, 20227368, 20464435, 20484036, 20616057, 21460850, 21602892, 24396066, 24662264, 33676898, 34586834, 15809305, 17360704, 20146692, 21890410, 22408430, 22530122, 24205356, 24578720, 25889895, 26824026, 27312851, 29892299, 30034573, 30595123, 32285908, 33469301, 33778006, 34247625, 7705100]
2. RPS6KB2 (Ribosomal protein S6 kinase beta-2) activates RPS6 [ACSN, HPRD, PhosphoPoint, PhosphoSite, REACH, SPIKE, Wang; PMID 12713446, 20647036, 20832730, 20932932, 21233202, 16810323, 15358595, 15471950, 16083285, 17081983, 1985906, 86287375, 92042229, 20146692, 21890410]
3. PAK2 (Serine/threonine-protein kinase PAK 2) acts on RPS6 [HPRD, HPRD-phos, PhosphoPoint, PhosphoSite, SIGNOR, iPTMnet, phosphoELM; PMID 17287340, 17322306, 18669648, 18767875, 19007248, 1985906, 15358595, 15471950, 16083285, 17081983, 86287375, 92042229, 93179470]
4. RPS6KA1 (Ribosomal protein S6 kinase alpha-1) activates RPS6 [HPRD, PhosphoSite, REACH, SIGNOR, dbPTM, iPTMnet, phosphoELM; PMID 17360704, 21233202, 29892299, 16083285, 17081983, 17287340, 18187866, 18669648, 18974095, 19369195, 21418524]
5. MTOR (Serine/threonine-protein kinase mTOR) acts on RPS6 [PhosphoSite, REACH; PMID 22167413, 24998849, 25500539, 25738361, 26536660, 33979616, 25423127, 30053103, 31658955, 32284332]
6. PRKCD (Protein kinase C delta type) acts on RPS6 [BEL-Large-Corpus, HPRD, PhosphoNetworks, PhosphoSite, iPTMnet, phosphoELM; PMID 15358595, 15471950, 16083285, 17081983, 1939282, 1985906, 3461469, 86287375, 92042229, 15212693]
7. CSNK1A1 (Casein kinase I isoform alpha) acts on RPS6 [ACSN, RLIMS-P; PMID 16371461, 16611981, 18455992, 19797085, 21233202, 21536646, 7641885, 24616378]
8. EIF4E (Eukaryotic translation initiation factor 4E) acts on RPS6 [HINT, REACH; PMID 18423201, 18955708]
9. MAP3K1 (Mitogen-activated protein kinase kinase kinase 1) acts on RPS6 [PhosphoPoint, SPIKE; PMID 14743216, 17145710]
10. MAP3K14 (Mitogen-activated protein kinase kinase kinase 14) acts on RPS6 [PhosphoPoint, SPIKE; PMID 14743216, 17145710]
11. DAPK1 (Death-associated protein kinase 1) inhibits RPS6 [SPIKE, iPTMnet; PMID 17087515]
12. PASK (PAS domain-containing serine/threonine-protein kinase) acts on RPS6 [Lit-BM-17, iPTMnet; PMID 21418524]
13. RPLP0 (Large ribosomal subunit protein uL10) acts on RPS6 [Sparser, Wang; PMID 25167228]
14. RPS6KA2 (Ribosomal protein S6 kinase alpha-2) acts on RPS6 [HPRD, PhosphoSite, SPIKE, phosphoELM; PMID 16810323]
15. RPS6KA3 (Ribosomal protein S6 kinase alpha-3) activates RPS6 [HPRD, NCI-PID, PhosphoSite, Wang, iPTMnet, phosphoELM; PMID 17360704]
16. Signalling regulators without a cited paper, each acts on RPS6: AKT1 [PhosphoSite]; RPS6KA4, RPS6KA5, RPS6KA6, RSKR [HPRD, PhosphoSite, phosphoELM]
17. Signalling regulators without a cited paper, each activates RPS6: EIF1, EIF1AX, EIF2S2, EIF5, EIF5B, EIF6 [Wang]; EIF4A1, EIF4B [Cui2007, Wang]
18. AR (Androgen receptor) regulates transcription of RPS6 [HTRIdb; PMID 20610535]
19. MYC (Myc proto-oncogene protein) induces transcription of RPS6 [DoRothEA-A, ENCODE-proximal, HTRI, HTRIdb, RegNetwork, TRED, DoRothEA confidence A; PMID 12695333]
20. ZBED1 (E3 SUMO-protein ligase ZBED1) induces transcription of RPS6 [GOA, SIGNOR; PMID 17220279]
21. Transcription factors without a cited paper, each regulates transcription of RPS6: E2F4 [PAZAR, RegNetwork, TRED, DoRothEA confidence A]
22. Phosphorylation at Ser235 by RPS6KB1 [HPRD, KEA, PhosphoSite, REACH, Reactome, SIGNOR, Sparser, phosphoELM; PMID 15358595, 15471950, 16083285, 17081983, 17570479, 1985906, 86287375, 15809305, 22530122, 25889895, 27312851, 30595123, 33469301, 33778006, 17360704]; PAK2 [HPRD, KEA, PhosphoSite, SIGNOR, phosphoELM; PMID 17287340, 17322306, 18669648, 18767875, 15358595, 15471950, 16083285, 17081983, 1985906, 86287375]; RPS6KA1 [HPRD, PhosphoSite, REACH, SIGNOR, dbPTM, phosphoELM; PMID 17360704, 29892299, 16083285, 17081983, 17287340, 18669648, 18974095, 19369195, 21418524]; PRKCD [BEL-Large-Corpus, HPRD, KEA, PhosphoNetworks, PhosphoSite, phosphoELM; PMID 15358595, 15471950, 16083285, 17081983, 1985906, 3461469, 86287375, 15212693]; RPS6KB2 [KEA; PMID 15358595, 15471950, 16083285, 17081983, 1985906, 86287375]; MTOR [PhosphoSite, REACH; PMID 30053103]; RPS6KA3 [HPRD, NCI-PID, PhosphoSite, phosphoELM; PMID 17360704]; RPS6KA5 [HPRD, PhosphoSite, phosphoELM]; RPS6KA4 [HPRD, PhosphoSite, phosphoELM]; RPS6KA2 [HPRD, PhosphoSite, phosphoELM]; RPS6KA6 [HPRD, PhosphoSite, phosphoELM]; RSKR [HPRD, PhosphoSite, phosphoELM]
23. Phosphorylation at Ser236 by RPS6KB1 [HPRD, KEA, PhosphoSite, REACH, Reactome, SIGNOR, Sparser, phosphoELM; PMID 15358595, 15471950, 16083285, 17081983, 17570479, 1985906, 92042229, 15809305, 20146692, 22530122, 25889895, 33469301, 17360704]; PAK2 [HPRD, KEA, PhosphoSite, SIGNOR, phosphoELM; PMID 17287340, 17322306, 18669648, 18767875, 15358595, 15471950, 16083285, 17081983, 1985906, 92042229]; RPS6KA1 [HPRD, PhosphoSite, REACH, SIGNOR, dbPTM, phosphoELM; PMID 17360704, 29892299, 16083285, 17081983, 17287340, 18187866, 18669648, 18974095, 21418524]; PRKCD [HPRD, KEA, PhosphoSite, phosphoELM; PMID 15358595, 15471950, 16083285, 17081983, 1939282, 1985906, 92042229]; RPS6KB2 [KEA, REACH; PMID 15358595, 15471950, 16083285, 17081983, 1985906, 92042229, 20146692]; RPS6KA3 [HPRD, NCI-PID, PhosphoSite, phosphoELM; PMID 17360704]; MTOR [PhosphoSite]; AKT1 [PhosphoSite]; RPS6KA5 [HPRD, PhosphoSite, phosphoELM]; RPS6KA4 [HPRD, PhosphoSite, phosphoELM]; RPS6KA2 [HPRD, PhosphoSite, phosphoELM]; RPS6KA6 [HPRD, PhosphoSite, phosphoELM]; RSKR [HPRD, PhosphoSite, phosphoELM]
24. Phosphorylation at Ser240 by RPS6KB1 [BEL-Large-Corpus, HPRD, PhosphoSite, REACH, Reactome, Sparser, phosphoELM; PMID 17360704, 21890410, 22530122, 24205356, 26824026, 27312851, 29892299, 32285908, 33469301]; PAK2 [HPRD, KEA, PhosphoSite, SIGNOR, phosphoELM; PMID 17287340, 17322306, 18669648, 19007248, 16083285, 17081983, 1985906, 93179470]; RPS6KA1 [SIGNOR; PMID 21233202]
25. Phosphorylation at Ser242 by PAK2 [HPRD, KEA, PhosphoSite, SIGNOR, phosphoELM; PMID 18669648, 1985906]
26. Phosphorylation at Ser244 by RPS6KB1 [BEL-Large-Corpus, HPRD, PhosphoSite, REACH, Reactome, Sparser, phosphoELM; PMID 17360704, 22530122, 26824026, 29892299, 33469301]; RPS6KA1 [SIGNOR; PMID 21233202]
27. Binding partners, no direction known: EIF3B [HINT, InnateDB; PMID 16286006, 35271311]; FGF21 [KEGG]; MRPS7 [HINT, Wang; PMID 29568061, 33961781]; NDRG1 [HPRD, SPIKE; PMID 17220478, 17145710]; OLFM2 [HPRD, SPIKE; PMID 16169070]; RPL11 [HINT, Wang; PMID 33961781, 35271311]; RPL19 [HINT, Wang; PMID 33961781, 35271311]; RPL24 [HINT, Wang; PMID 23636399, 25901680, 25957688, 26155016, 27665925, 29143818, 31080011, 31160784, 32268098, 32680882, 32687489, 33009412, 36259929, 37020024, 37992713, 38227611]; RPL3 [HINT, Wang; PMID 23636399, 31160784, 32268098, 37020024]; RPL4 [HINT, Wang; PMID 25866880, 33961781, 35271311]; RPS16 [HINT, Wang; PMID 33961781, 35271311]; RPS24 [HINT, Wang; PMID 23636399, 25901680, 25957688, 26155016, 27665925, 28723557, 28732596, 29143818, 29401259, 29875412, 31080011, 31160784, 32268098, 32680882, 32687489, 32744497, 32883864, 32908316, 32995777, 33009412, 33208940, 33289941, 33908345, 33961781, 34516797, 35489072, 35732735, 36259929, 36302773, 36321656, 36951107, 37020024, 37733586, 37802027, 37992713, 38227611, 38287194, 38641729]; RPS4X [HINT, Wang; PMID 23636399, 25901680, 26155016, 27665925, 28723557, 28732596, 29143818, 29401259, 29875412, 31080011, 31160784, 32268098, 32680882, 32687489, 32744497, 32883864, 32908316, 32995777, 33009412, 33208940, 33289941, 33908345, 34516797, 35489072, 35732735, 36259929, 36302773, 36321656, 36951107, 37020024, 37733586, 37802027, 37992713, 38227611, 38287194, 38641729, 6188845]; RPS4Y1 [HINT, Wang; PMID 25957688, 31160784]; STAU1 [HINT, HPRD, InnateDB, IntAct, SPIKE; PMID 29568061, 33961781, 15121898, 16049941, 17145710]; UBB [InnateDB, Wang; PMID 24816145]; UCP1 [KEGG]; UPF1 [HINT, InnateDB; PMID 19417104, 33961781]

Intercellular roles and location: intracellular
SIGNOR pathways: MTOR Signaling
NetPath pathways: B cell receptor (BCR); Brain-derived neurotrophic factor (BDNF); Follicle-stimulating hormone (FSH); Gastrin; Ghrelin; Interleukin-11 (IL-11); Interleukin-2 (IL-2); Kit Receptor; Leptin; Oncostatin-M (OSM); Prolactin; Thymic stromal lymphopoietin (TSLP); Thyroid-stimulating hormone (TSH)